Deposition of energy leads to abnormal vascular remodeling (part 2 of 2)

Physical activity | Can be associated with various risk factors for CVD. Certain groups (e.g., astronauts) may have greater levels of physical activity which could influence changes to CVD outcomes. | Deposition of energy to abnormal vascular remodeling

Quantitative considerations:
Despite biological plausibility and empirical evidence demonstrating the qualitative linkages within the AOP, quantitative understanding is low. As described above, the lack of quantitative understanding of the KERs is due to the diversity in experimental design, including doses tested and radiation types used. The evidence is primarily from laboratory studies that show dose and time response relationships for KEs; however, the strength of the response can vary with factors such as dose-rate, type of radiation, and cell type. Particularly relevant are the relative lack of low-dose studies and exposure scenarios relevant to space radiation.
Future work could use the present qualitative AOP to guide experimental design and strengthen quantitative understanding. Standardized studies simultaneously measuring endpoints across several KEs, and across a range of doses and timepoints would be beneficial in filling important gaps in the quantitative understanding.
Deposition of energy (MIE: KE #1686) leads oxidative stress (KE #1392) | Evidence for Quantitative Understanding of KER: High There is a large amount of evidence supporting how much of a change in the deposition of energy is needed to produce a change in the level of oxidative stress. Several different endpoints representing oxidative stress have been used, including changes in the levels or activity of catalase, GSH, superoxide dismutase, GSH-Px, MDA, and ROS. Measurements have also been made over a large range of doses and dose rates, and changes to oxidative stress levels have been shown to depend on the nature, dose and dose rate of energy deposition.
Deposition of energy (MIE: KE #1686) leads to increase, DNA strand breaks (KE #1635) | Evidence for Quantitative Understanding of KER: High Studies examining energy deposition leading to strand breaks suggest a positive, linear relationship between these two events. The exact number of strand breaks is difficult to predict from the deposition of energy. The relationship depends on the biological model, the type of radiation, and the dose.
Oxidative stress (KE #1392) leads to increase, DNA strand breaks (KE #1635) | Evidence for Quantitative Understanding of KER: Moderate There is a considerable amount of evidence showing increased DNA strand breaks following exposure to oxidative stress. However, no model has emerged that predicts the number of DNA strand breaks following oxidative stress. Measurements of oxidative stress vary across studies.
Increase, DNA strand breaks (KE #1635) leads to altered stress response signaling (KE #2244) | Evidence for Quantitative Understanding of KER: Moderate There is much evidence showing changes in the expression or activity of signaling pathways following increased DNA strand breaks. However, no model has been developed to accurately predict the changes to signaling pathways due to increased DNA strand breaks. Furthermore, the changes to signaling pathways are very context- and cell type-dependent.
Oxidative Stress (KE #1392) leads to altered stress response signaling (KE #2244) | Evidence for Quantitative Understanding of KER: Low The quantitative understanding of oxidative stress leading to altered stress response signaling is low as a precise quantitative relationship between the key events is difficult to determine due to differences in experimental design. The exact changes to signaling pathways due to oxidative stress will depend on the cell type and species.
Oxidative stress (KE #1392) leads to increase, endothelial dysfunction (KE #2068) | Evidence for Quantitative Understanding of KER: Low Although studies quantitatively measure both oxidative stress and endothelial dysfunction following a stressor, it is difficult to compare results and identify a quantitative relationship as studies use different models, stressors, doses and time scales. In addition, many factors and pathways can contribute to endothelial dysfunction. Thus, no model has been established to predict the extent of changes in endothelial dysfunction after oxidative stress.
Oxidative stress (KE #1392) leads to increase, pro-inflammatory mediators (KE #1493) | Evidence for Quantitative Understanding of KER: Moderate Current primary research shows that an increase in oxidative stress will be followed by a more significant increase in pro-inflammatory mediators. A quantitative association between the two KEs is difficult to determine, as multiple positive feedback mechanisms exist between oxidative stress and inflammation.
Increase, pro-inflammatory mediators (KE #1493) leads to increase, endothelial dysfunction (KE #2068) | Evidence for Quantitative Understanding of KER: Low Although studies reveal increases in markers for endothelial dysfunction in response to increased pro-inflammatory mediators, no quantitative understanding has been established to predict the changes in endothelial dysfunction markers. There are various pro-inflammatory mediators that may contribute to various markers of endothelial dysfunction such as apoptosis and cellular senescence. Studies investigate changes in the levels of different pro-inflammatory mediators and different measures of endothelial dysfunction; therefore, it is difficult to compare the results and identify trends.
Altered stress response signaling (KE #2244) leads to increase, endothelial dysfunction (KE #2068) | Evidence for Quantitative Understanding of KER: Low Although studies show increases in markers for endothelial dysfunction in response to altered stress response signaling, no quantitative understanding has been established to predict the changes in endothelial dysfunction markers. There are various signaling pathways that may contribute to endothelial dysfunction, including the Akt/PI3K/mTOR pathway, the RhoA-Rho-kinase pathway, and the ASM/cer pathway. Studies investigate changes to the levels of different signaling pathway molecules; therefore, it is difficult to compare the results and identify trends.
Increase, endothelial dysfunction (KE #2068) leads to occurrence,abnormal vascular remodeling (AO: KE #2069) | Evidence for Quantitative Understanding of KER: Low Abnormal vascular remodeling is consistently shown with endothelial dysfunction. However, it is difficult to compare results and identify a quantitative relationship as various models, stressors, doses and endpoint measures were used. Thus, no model has been established to accurately predict the changes in vascular remodeling.
Deposition of energy (MIE: KE #1686) leads to increase, endothelial dysfunction (KE #2068) | Evidence for Quantitative Understanding of KER: Low Studies revealed consistent increases in levels of indicators of endothelial dysfunction such as apoptosis, premature endothelial cell senescence and diminished relaxation response. There is consistent evidence that shows that as the dose increases, the maximum relaxation response decreases. However, more studies are required to quantify this association to show how this relates to levels of cellular markers of apoptosis and senescence.
Deposition of energy (MIE: KE #1686) leads to occurrence,abnormal vascular remodeling (AO: KE #2069) | Evidence for Quantitative Understanding of KER: Low Deposition of energy from IR is consistently demonstrated to drive abnormal vascular remodeling. However, it is difficult to compare results and quantify relationships as each study uses different models, stressors, doses and time scales. In addition, many factors and pathways contribute to the components of vascular remodeling. Thus, no model has been established to predict the changes in vascular remodeling after deposition of energy.
Deposition of energy (MIE: KE #1686) leads to altered, NO levels (KE #2067) | Evidence for Quantitative Understanding of KER: Low Altered nitric oxide levels occur consistently with deposition of energy. However, it is difficult to compare results and determine a quantitative relationship as each study uses different models, stressors, doses and endpoint measures of NO. As well, cancerous cells and normal cells can show different production of NO. Thus, no model has been established to predict the changes in nitric oxide levels at a given dose of IR.
Oxidative stress (KE #1392) leads to altered, NO levels (KE #2067) | Evidence for Quantitative Understanding of KER: Low Alterations in NO levels cannot be predicted from relevant measures of oxidative stress changes, such as increased ROS production and antioxidant enzyme activity. Nevertheless, a general decrease in NO is observed following ROS production.
Altered stress response signaling (KE #2244) leads to altered, NO levels (KE #2067) | Evidence for Quantitative Understanding of KER: Low Altered NO, iNOS and eNOS levels occur in response to altered stress response signaling; however, a model has not been established to predict the changes in NO levels. Different models, stressors, time scales, doses and dose rates make trends difficult to identify. The studies investigated the levels of different altered signaling pathway molecules and their effects on NO levels, making it difficult to compare and identify quantitative relationships across the results.
Altered, NO levels (KE #2067) leads to increase, endothelial dysfunction (KE #2068) | Evidence for Quantitative Understanding of KER: Low Increased vascular tension occurs consistently with decreased NO levels. Although many studies quantitatively measure a change in endothelial function after changes in NO levels, no model has been established. Each study cited used different models, stressors, time scales, doses and dose rates, which makes it difficult to determine if response levels are consistent between studies.

Potential applications:
The present AOP serves as a platform to promote broader collaborative efforts to understand non-cancer health risks from radiation exposures. It will be a foundational AOP of regulatory interest to researchers seeking areas of knowledge gaps to prioritize research in understanding mechanisms of CVD. The AOP is also relevant to space agencies and clinicians working to improve the guidance on health risks from long-term spaceflight and radiotherapy treatments, respectively. The present qualitative AOP can be used to guide the design of experiments that will provide quantitative understanding for the KERs to support risk-model development and inform additional guidelines for radiation protection; additionally, the identified research gaps could help prioritize research needs for funding strategies.

References:
Abdel-Magied, N., & Shedid, S. M. (2020). Impact of zinc oxide nanoparticles on thioredoxin-interacting protein and asymmetric dimethylarginine as biochemical indicators of cardiovascular disorders in gamma-irradiated rats. Environmental Toxicology, 35(4), 430–442. https://doi.org/10.1002/tox.22879
Ashcroft, M., Kubbutat, M. H. G., & Vousden, K. H. (1999). Regulation of p53 Function and Stability by Phosphorylation. Molecular and Cellular Biology, 19(3), 1751. https://doi.org/10.1128/MCB.19.3.1751
Azimzadeh, O., Subramanian, V., Sievert, W., Merl-Pham, J., Oleksenko, K., Rosemann, M., Multhoff, G., Atkinson, M. J., & Tapio, S. (2021). Activation of pparα by fenofibrate attenuates the effect of local heart high dose irradiation on the mouse cardiac proteome. Biomedicines, 9(12). https://doi.org/10.3390/biomedicines9121845
Azimzadeh, O. et al. (2017), “Proteome analysis of irradiated endothelial cells reveals persistent alteration in protein degradation and the RhoGDI and NO signalling pathways”, International Journal of Radiation Biology, Vol. 93/9, Informa, London, https://doi.org/10.1080/09553002.2017.1339332.
Azimzadeh, O. et al. (2015), “Integrative Proteomics and Targeted Transcriptomics Analyses in Cardiac Endothelial Cells Unravel Mechanisms of Long-Term Radiation-Induced Vascular Dysfunction”, Journal of Proteome Research, Vol. 14/2, American Chemical Society, Washington, https://doi.org/10.1021/pr501141b.
Azizova, T. V., Batistatou, E., Grigorieva, E. S., McNamee, R., Wakeford, R., Liu, H., De Vocht, F., & Agius, R. M. (2018). An Assessment of Radiation-Associated Risks of Mortality from Circulatory Disease in the Cohorts of Mayak and Sellafield Nuclear Workers. Radiation Research, 189(4), 371–388. https://doi.org/10.1667/RR14468.1
Baeyens, N., Bandyopadhyay, C., Coon, B. G., Yun, S., & Schwartz, M. A. (2016). Endothelial fluid shear stress sensing in vascular health and disease. The Journal of Clinical Investigation, 126(3), 821–828. https://doi.org/10.1172/JCI83083
Baker, J. E., Fish, B. L., Su, J., Haworth, S. T., Strande, J. L., Komorowski, R. A., Migrino, R. Q., Doppalapudi, A., Harmann, L., Allen Li, X., Hopewell, J. W., & Moulder, J. E. (2009). 10 Gy total body irradiation increases risk of coronary sclerosis, degeneration of heart structure and function in a rat model. International Journal of Radiation Biology, 85(12), 1089–1100. https://doi.org/10.3109/09553000903264473
Baker, J. E., Moulder, J. E., & Hopewell, J. W. (2011). Radiation as a Risk Factor for Cardiovascular Disease. Antioxidant and Redox Signaling, 15(7). https://doi.org/10.1089/ars.2010.3742
Balasubramanian, D. (2000). Ultraviolet radiation and cataract. Journal of Ocular Pharmacology and Therapeutics, 16(3), 285–297. https://doi.org/10.1089/jop.2000.16.285
Baran, R., Marchal, S., Campos, S. G., Rehnberg, E., Tabury, K., Baselet, B., Wehland, M., Grimm, D., & Baatout, S. (2021). The Cardiovascular System in Space: Focus on In Vivo and In Vitro Studies. Biomedicines 2022, Vol. 10, Page 59, 10(1), 59. https://doi.org/10.3390/BIOMEDICINES10010059
Baselet, B., Belmans, N., Coninx, E., Lowe, D., Janssen, A., Michaux, A., Tabury, K., Raj, K., Quintens, R., Benotmane, M. A., Baatout, S., Sonveaux, P., & Aerts, A. (2017). Functional gene analysis reveals cell cycle changes and inflammation in endothelial cells irradiated with a single X-ray dose. Frontiers in Pharmacology, 8. https://doi.org/10.3389/fphar.2017.00213
Belzile-Dugas, E., & Eisenberg, M. J. (2021). Radiation‐Induced Cardiovascular Disease: Review of an Underrecognized Pathology. Journal of the American Heart Association: Cardiovascular and Cerebrovascular Disease, 10(18), 21686. https://doi.org/10.1161/JAHA.121.021686
Berk, B. C., & Korshunov, V. A. (2006). Genetic determinants of vascular remodelling. Canadian Journal of Cardiology, 22(SUPPL. B). https://doi.org/10.1016/s0828-282x(06)70980-1
Boerma, M., Nelson, G. A., Sridharan, V., Mao, X.-W., Koturbash, I., & Hauer-Jensen, M. (2015). Space radiation and cardiovascular disease risk. World Journal of Cardiology, 7(12), 882. https://doi.org/10.4330/wjc.v7.i12.882
Boerma, M., Sridharan, V., Mao, X.-W., Nelson, G. A., Cheema, A. K., Koturbash, I., Singh, S. P., Tackett, A. J., & Hauer-Jensen, M. (2016). Effects of Ionizing Radiation on the Heart. Mutation Research - Reviews in Mutation Research, 770, 319–327. https://doi.org/10.1016/j.mrrev.2016.07.003
Bonetti, P. O., Lerman, L. O., & Lerman, A. (2003). Endothelial dysfunction: A marker of atherosclerotic risk. Arteriosclerosis, Thrombosis, and Vascular Biology, 23(2), 168–175. https://doi.org/10.1161/01.ATV.0000051384.43104.FC
Borghini, A., Luca Gianicolo, E. A., Picano, E., & Andreassi, M. G. (2013). Ionizing radiation and atherosclerosis: Current knowledge and future challenges. Atherosclerosis, 230(1), 40–47. https://doi.org/10.1016/j.atherosclerosis.2013.06.010
Bray, F., Laversanne, M., Weiderpass, E., & Soerjomataram, I. (2021). The ever-increasing importance of cancer as a leading cause of premature death worldwide. Cancer, 127(16), 3029–3030. https://doi.org/10.1002/cncr.33587
Carmeliet, P., & Jain, R. K. (2011). Molecular mechanisms and clinical applications of angiogenesis. https://doi.org/10.1038/nature10144
Cervelli, T., Panetta, D., Navarra, T., Gadhiri, S., Salvadori, P., Galli, A., Caramella, D., Basta, G., Picano, E., & Del Turco, S. (2017). A New Natural Antioxidant Mixture Protects against Oxidative and DNA Damage in Endothelial Cell Exposed to Low-Dose Irradiation. Oxidative Medicine and Cellular Longevity, 2017. https://doi.org/10.1155/2017/9085947
Chang, P. Y., Zhang, B. Y., Cui, S., Qu, C., Shao, L. H., Xu, T. K., Qu, Y. Q., Dong, L. H., & Wang, J. (2017). MSC-derived cytokines repair radiation-induced intra-villi microvascular injury. Oncotarget, 8(50). https://doi.org/10.18632/oncotarget.21236
Chauhan, V., Hamada, N., Monceau, V., Ebrahimian, T., Adam, N., Wilkins, R. C., Sebastian, S., Patel, Z. S., Huff, J. L., Simonetto, C., Iwasaki, T., Kaiser, J. C., Salomaa, S., Moertl, S., & Azimzadeh, O. (2021). Expert consultation is vital for adverse outcome pathway development: a case example of cardiovascular effects of ionizing radiation. International Journal of Radiation Biology, 97(11). https://doi.org/10.1080/09553002.2021.1969466
Cheng, Y. P., Zhang, H. J., Su, Y. T., Meng, X. X., Xie, X. P., Chang, Y. M., & Bao, J. X. (2017). Acid sphingomyelinase/ceramide regulates carotid intima-media thickness in simulated weightless rats. Pflugers Archiv European Journal of Physiology, 469(5–6). https://doi.org/10.1007/s00424-017-1969-z
Chiuve, S. E., McCullough, M. L., Sacks, F. M., & Rimm, E. B. (2006). Healthy lifestyle factors in the primary prevention of coronary heart disease among men: Benefits among users and nonusers of lipid-lowering and antihypertensive medications. Circulation, 114(2), 160–167. https://doi.org/10.1161/CIRCULATIONAHA.106.621417
Chowdhury, R., Shah, D., & Payal, A. (2017). Healthy worker effect phenomenon: Revisited with emphasis on statistical methods-A review. Indian Journal of Occupational and Environmental Medicine, 21(1), 2–8. https://doi.org/10.4103/ijoem.IJOEM_53_16
Cohn, J. N., Quyyumi, A. A., Hollenberg, N. K., & Jamerson, K. A. (2004). Surrogate markers for cardiovascular disease: Functional markers. Circulation, 109(25).
de Jager, T. L., A. E. Cockrell, S. S. Du Plessis (2017), “Ultraviolet Light Induced Generation of Reactive Oxygen Species”, in: Ultraviolet Light in Human Health, Diseases and Environment, vol 996. Springer Cham, https://doi.org/10.1007/978-3-319-56017- 5_2.
Deanfield, J. E., Halcox, J. P., & Rabelink, T. J. (2007). Endothelial function and dysfunction: Testing and clinical relevance. Circulation, 115(10), 1285–1295. https://doi.org/10.1161/CIRCULATIONAHA.106.652859
Desouky, O., Ding, N., & Zhou, G. (2015). Targeted and non-targeted effects of ionizing radiation. Journal of Radiation Research and Applied Sciences, 8(2), 247–254. https://doi.org/10.1016/J.JRRAS.2015.03.003
Di Maggio, F. M., Minafra, L., Forte, G. I., Cammarata, F. P., Lio, D., Messa, C., Gilardi, M. C., & Bravatà, V. (2015). Portrait of inflammatory response to ionizing radiation treatment. In Journal of Inflammation (Vol. 12, Issue 1, pp. 1–11). BioMed Central Ltd. https://doi.org/10.1186/s12950-015-0058-3
Ding, J., Yu, M., Jiang, J., Luo, Y., Zhang, Q., Wang, S., Yang, F., Wang, A., Wang, L., Zhuang, M., Wu, S., Zhang, Q., Xia, Y., & Lu, D. (2020). Angiotensin II Decreases Endothelial Nitric Oxide Synthase Phosphorylation via AT1R Nox/ROS/PP2A Pathway. Frontiers in Physiology, 11, 1245. https://doi.org/10.3389/fphys.2020.566410
Dörr, W. (2015). Radiobiology of tissue reactions. Annals of the ICRP, 44, 58–68. https://doi.org/10.1177/0146645314560686
Durante, M., & Cucinotta, F. A. (2008). Heavy ion carcinogenesis and human space exploration. Nature Reviews Cancer, 8(6), 465–472. https://doi.org/10.1038/nrc2391
Eaton, J. W. (1994). UV-mediated cataractogenesis: A radical perspective. Documenta Ophthalmologica, 88(3–4), 233–242. https://doi.org/10.1007/BF01203677
EPRI. (2020). Cardiovascular Risks from Low Dose Radiation Exposure: Review and Scientific Appraisal of the Literature.
Fletcher, A. E. (2010). Free radicals, antioxidants and eye diseases: Evidence from epidemiological studies on cataract and age- related macular degeneration. Ophthalmic Research, 44(3), 191–198. https://doi.org/10.1159/000316476
Forrester, S. J., Kikuchi, D. S., Hernandes, M. S., Xu, Q., & Griendling, K. K. (2018). Reactive oxygen species in metabolic and inflammatory signaling. Circulation Research, 122(6), 877–902. https://doi.org/10.1161/CIRCRESAHA.117.311401
Förstermann, U. (2010). Nitric oxide and oxidative stress in vascular disease. Pflugers Archiv European Journal of Physiology, 459(6), 923–939. https://doi.org/10.1007/s00424-010-0808-2
Förstermann, U., & Münzel, T. (2006). Endothelial Nitric Oxide Synthase in Vascular Disease. Circulation, 113(13), 1708–1714. https://doi.org/10.1161/CIRCULATIONAHA.105.602532
Francula-Zaninovic, S., & Nola, I. A. (2018). Management of Measurable Variable Cardiovascular Disease’ Risk Factors. Current Cardiology Reviews, 14(3), 153–163. https://doi.org/10.2174/1573403x14666180222102312
Fuji, S., Matsushita, S., Hyodo, K., Osaka, M., Sakamoto, H., Tanioka, K., Miyakawa, K., Kubota, M., Hiramatsu, Y., & Tokunaga, C. (2016). Association between endothelial function and micro-vascular remodeling measured by synchrotron radiation pulmonary micro-angiography in pulmonary arterial hypertension. General Thoracic and Cardiovascular Surgery, 64(10), 597–603. https://doi.org/10.1007/s11748-016-0684-6
Ganea, E., & Harding, J. J. (2006). Glutathione-related enzymes and the eye. In Current Eye Research (Vol. 31, Issue 1, pp. 1–11). Taylor & Francis. https://doi.org/10.1080/02713680500477347
Gen, S. W. (2004). The functional interactions between the p53 and MAPK signaling pathways. Cancer Biology and Therapy, 3(2), 156–161. https://doi.org/10.4161/cbt.3.2.614
Gillies, M., Richardson, D. B., Cardis, E., Daniels, R. D., O’Hagan, J. A., Haylock, R., Laurier, D., Leuraud, K., Moissonnier, M., Schubauer-Berigan, M. K., Thierry-Chef, I., & Kesminiene, A. (2017). Mortality from circulatory diseases and other non-cancer outcomes among nuclear workers in France, the United Kingdom and the United States (inworks). Radiation Research, 188(3), 276–290. https://doi.org/10.1667/RR14608.1
Grabham, P., & Sharma, P. (2013). The effects of radiation on angiogenesis. Vascular Cell, 5(1), 19. https://doi.org/10.1186/2045- 824X-5-19
Guo, Z., Kozlov, S., Lavin, M. F., Person, M. D., & Paull, T. T. (2010). ATM activation by oxidative stress. Science (New York, N.Y.), 330(6003), 517–521. https://doi.org/10.1126/science.1192912
Hamada, N., Kawano, K. I., Nomura, T., Furukawa, K., Yusoff, F. M., Maruhashi, T., Maeda, M., Nakashima, A., & Higashi, Y. (2021). Vascular damage in the aorta of wild-type mice exposed to ionizing radiation: Sparing and enhancing effects of dose protraction. Cancers, 13(21). https://doi.org/10.3390/cancers13215344
Hamada, N., Kawano, K. I., Yusoff, F. M., Furukawa, K., Nakashima, A., Maeda, M., Yasuda, H., Maruhashi, T., & Higashi, Y. (2020). Ionizing irradiation induces vascular damage in the aorta of wild-type mice. Cancers, 12(10), 1–11. https://doi.org/10.3390/cancers12103030
Hasan, H. F., Radwan, R. R., & Galal, S. M. (2020). Bradykinin-potentiating factor isolated from Leiurus quinquestriatus scorpion venom alleviates cardiomyopathy in irradiated rats via remodelling of the RAAS pathway. Clinical and Experimental Pharmacology and Physiology, 47(2), 263–273. https://doi.org/10.1111/1440-1681.13202
Hassan, B., Akcakanat, A., Holder, A. M., & Meric-Bernstam, F. (2013). Targeting the PI3-Kinase/Akt/mTOR Signaling Pathway. Surgical Oncology Clinics of North America, 22(4), 641–664. https://doi.org/10.1016/j.soc.2013.06.008
Hatoum, O. A., Otterson, M. F., Kopelman, D., Miura, H., Sukhotnik, I., Larsen, B. T., Selle, R. M., Moulder, J. E., & Gutterman, D.D. (2006). Radiation induces endothelial dysfunction in murine intestinal arterioles via enhanced production of reactive oxygen species. Arteriosclerosis, Thrombosis, and Vascular Biology, 26(2), 287–294. https://doi.org/10.1161/01.ATV.0000198399.40584.8c
Heald, C. L., Fowkes, F. G. R., Murray, G. D., & Price, J. F. (2006). Risk of mortality and cardiovascular disease associated with the ankle-brachial index: Systematic review. Atherosclerosis, 189(1), 61–69. https://doi.org/10.1016/J.ATHEROSCLEROSIS.2006.03.011
Hemmings, B. A., & Restuccia, D. F. (2012). PI3K-PKB/Akt pathway. Cold Spring Harbor Perspectives in Biology, 4(9). https://doi.org/10.1101/cshperspect.a011189
Hirakawa, M., Oike, M., Masuda, K., & Ito, Y. (2002). Tumor cell apoptosis by irradiation-induced nitric oxide production in vascular endothelium. Cancer Research, 62(5), 1450–1457.
Hladik, D., & Tapio, S. (2016). Effects of ionizing radiation on the mammalian brain. Mutation Research - Reviews in Mutation Research, 770, 219–230. https://doi.org/10.1016/j.mrrev.2016.08.003
Hodis, H. N., Mack, W. J., LaBree, L., Selzer, R. H., Liu, C. R., Liu, C. H., & Azen, S. P. (1998). The role of carotid arterial intima - Media thickness in predicting clinical coronary events. Annals of Internal Medicine, 128(4), 262–269. https://doi.org/10.7326/0003- 4819-128-4-199802150-00002
Hong, C. W., Kim, Y. M., Pyo, H., Lee, J. H., Kim, S., Lee, S., & Noh, J. M. (2013). Involvement of inducible nitric oxide synthase in radiation-Induced vascular endothelial damage. Journal of Radiation Research, 54(6), 1036–1042. https://doi.org/10.1093/jrr/rrt066
Hsu, T., Nguyen-Tran, H. H., & Trojanowska, M. (2019). Active roles of dysfunctional vascular endothelium in fibrosis and cancer. Journal of Biomedical Science, 26(1), 1–12. https://doi.org/10.1186/s12929-019-0580-3
Huang, Y. et al. (2021), “Mesenchymal Stem Cell-Conditioned Medium Protects Hippocampal Neurons From Radiation Damage by Suppressing Oxidative Stress and Apoptosis”, Dose-response, Vol. 19/1, Sage Publishing, https://doi.org/10.1177/1559325820984944
Hughson, R. L., Helm, A., & Durante, M. (2018). Heart in space: Effect of the extraterrestrial environment on the cardiovascular system. In Nature Reviews Cardiology (Vol. 15, Issue 3). https://doi.org/10.1038/nrcardio.2017.157
Hughson, R. L., Robertson, A. D., Arbeille, P., Shoemaker, J. K., Rush, J. W. E., Fraser, K. S., & Greaves, D. K. (2016). Increased postflight carotid artery stiffness and inflight insulin resistance resulting from 6-mo spaceflight in male and female astronauts. American Journal of Physiology - Heart and Circulatory Physiology, 310(5), H628–H638. https://doi.org/10.1152/ajpheart.00802.2015
Ismail, A. F. M., & El-Sonbaty, S. M. (2016). Fermentation enhances Ginkgo biloba protective role on gamma-irradiation induced neuroinflammatory gene expression and stress hormones in rat brain. Journal of Photochemistry and Photobiology B: Biology, 158, 154–163. https://doi.org/10.1016/j.jphotobiol.2016.02.039
Ivanov, V. K., Maksioutov, M. A., Chekin, S. Y., Petrov, A. V., Biryukov, A. P., Kruglova, Z. G., Matyash, V. A., Tsyb, A. F., Manton, K. G., & Kravchenko, J. S. (2006). The risk of radiation-induced cerebrovascular disease in chernobyl emergency workers. Health Physics, 90(3), 199–207. https://doi.org/10.1097/01.HP.0000175835.31663.EA
Karam, H. M., & Radwan, R. R. (2019). Metformin modulates cardiac endothelial dysfunction, oxidative stress and inflammation in irradiated rats: A new perspective of an antidiabetic drug. Clinical and Experimental Pharmacology and Physiology, 46(12), 1124– 1132. https://doi.org/10.1111/1440-1681.13148
Karar, J., & Maity, A. (2011). PI3K/AKT/mTOR Pathway in Angiogenesis. Frontiers in Molecular Neuroscience, 4, 51. https://doi.org/10.3389/fnmol.2011.00051
Karimi, N., Monfared, A., Haddadi, G., Soleymani, A., Mohammadi, E., Hajian-Tilaki, K., & Borzoueisileh, S. (2017). Radioprotective effect of hesperidin on reducing oxidative stress in the lens tissue of rats. International Journal of Pharmaceutical Investigation, 7(3), 149. https://doi.org/10.4103/jphi.jphi_60_17
Kashcheev, V. V., Chekin, S. Y., Karpenko, S. V., Maksioutov, M. A., Menyaylo, A. N., Tumanov, K. A., Kochergina, E. V., Kashcheeva, P. V., Gorsky, A. I., Shchukina, N. V., Lovachev, S. S., Vlasov, O. K., & Ivanov, V. K. (2017). Radiation Risk of Cardiovascular Diseases in the Cohort of Russian Emergency Workers of the Chernobyl Accident. Health Physics, 113(1), 23–29. https://doi.org/10.1097/HP.0000000000000670
Kessler, E. L., Rivaud, M. R., Vos, M. A., & Van Veen, T. A. B. (2019). Sex-specific influence on cardiac structural remodeling and therapy in cardiovascular disease. Biology of Sex Differences, 10(1). https://doi.org/10.1186/s13293-019-0223-0
Konukoglu, D., & Uzun, H. (2016). Endothelial dysfunction and hypertension. In Advances in Experimental Medicine and Biology (Vol. 956, pp. 511–540). Adv Exp Med Biol. https://doi.org/10.1007/5584_2016_90
Korpela, E., & Liu, S. K. (2014). Endothelial perturbations and therapeutic strategies in normal tissue radiation damage. Radiation Oncology, 9(1). https://doi.org/10.1186/s13014-014-0266-7
Kozbenko, T., Adam, N., Lai, V., Sandhu, S., Kuan, J., Flores, D., Appleby, M., Parker, H., Hocking, R., Tsaioun, K., Yauk, C., Wilkins, R., & Chauhan, V. (2022). Deploying elements of scoping review methods for adverse outcome pathway development: a space travel case example. International Journal of Radiation Biology, 1–12. https://doi.org/10.1080/09553002.2022.2110306
Krüger-Genge, A., Blocki, A., Franke, R.-P., & Jung, F. (2019). Vascular Endothelial Cell Biology: An Update. International Journal of Molecular Sciences, 20(18), 4411. https://doi.org/10.3390/ijms20184411
Lee, M. S., Finch, W., & Mahmud, E. (2013). Cardiovascular complications of radiotherapy. American Journal of Cardiology, 112(10), 1688–1696. https://doi.org/10.1016/j.amjcard.2013.07.031
Li, J., De Leon, H., Ebato, B., Cui, J., Todd, J., Chronos, N. A. F., & Robinson, K. A. (2002). Endovascular irradiation impairs vascular functional responses in noninjured pig coronary arteries. Cardiovascular Radiation Medicine, 152–162. https://doi.org/10.1016/S1522-1865(03)00096-9
Little, M. P., Azizova, T. V., & Hamada, N. (2021). Low- and moderate-dose non-cancer effects of ionizing radiation in directly exposed individuals, especially circulatory and ocular diseases: a review of the epidemiology. International Journal of Radiation Biology, 97(6), 782–803. https://doi.org/10.1080/09553002.2021.1876955
Luiking, Y. C., Engelen, M. P. K. J., & Deutz, N. E. P. (2010). Regulation of nitric oxide production in health and disease. Current Opinion in Clinical Nutrition and Metabolic Care, 13(1), 97–104. https://doi.org/10.1097/MCO.0B013E328332F99D
Lumniczky, K., Impens, N., Armengol, G., Candéias, S., Georgakilas, A. G., Hornhardt, S., Martin, O. A., Rödel, F., & Schaue, D. (2021). Low dose ionizing radiation effects on the immune system. Environment International, 149, 106212. https://doi.org/10.1016/j.envint.2020.106212
Maier, J. A. M., Cialdai, F., Monici, M., & Morbidelli, L. (2015). The impact of microgravity and hypergravity on endothelial cells. BioMed Research International, 2015. https://doi.org/10.1155/2015/434803
Matsubara, K., Higaki, T., Matsubara, Y., & Nawa, A. (2015). Nitric oxide and reactive oxygen species in the pathogenesis of preeclampsia. International Journal of Molecular Sciences, 16(3), 4600–4614. https://doi.org/10.3390/ijms16034600
Menezes, K. M., Wang, H., Hada, M., & Saganti, P. B. (2018). Radiation Matters of the Heart: A Mini Review. Frontiers in Cardiovascular Medicine, 5, 83. https://doi.org/10.3389/FCVM.2018.00083
Millatt, L. J., Abdel-Rahman, E. M., & Siragy, H. M. (1999). Angiotensin II and nitric oxide: A question of balance. Regulatory Peptides, 81(1–3), 1–10. https://doi.org/10.1016/S0167-0115(99)00027-0
Mitchell, A., Pimenta, D., Gill, J., Ahmad, H., & Bogle, R. (2019). Cardiovascular effects of space radiation: implications for future human deep space exploration. European Journal of Preventive Cardiology, 26(16), 1707–1714. https://doi.org/10.1177/2047487319831497
Mittal, M., Siddiqui, M. R., Tran, K., Reddy, S. P., & Malik, A. B. (2014). Reactive oxygen species in inflammation and tissue injury. Antioxidants and Redox Signaling, 20(7), 1126–1167. https://doi.org/10.1089/ars.2012.5149
Mosca, L., Barrett-Connor, E., & Kass Wenger, N. (2011). Sex/gender differences in cardiovascular disease prevention: What a difference a decade makes. Circulation, 124(19), 2145–2154. https://doi.org/10.1161/CIRCULATIONAHA.110.968792
Mozaffarian, D., Wilson, P. W. F., & Kannel, W. B. (2008). Beyond Established and Novel Risk Factors. Circulation, 117(23), 3031– 3038. https://doi.org/10.1161/CIRCULATIONAHA.107.738732
Nagane, M., Yasui, H., Kuppusamy, P., Yamashita, T., & Inanami, O. (2021). DNA damage response in vascular endothelial senescence: Implication for radiation-induced cardiovascular diseases. Journal of Radiation Research, 62(4), 564–573. https://doi.org/10.1093/jrr/rrab032
Nathan, C., & Xie, Q. wen. (1994). Nitric oxide synthases: Roles, tolls, and controls. Cell, 78(6), 915–918. https://doi.org/10.1016/0092-8674(94)90266-6
Norbury, J. W., Schimmerling, W., Slaba, T. C., Azzam, E. I., Badavi, F. F., Baiocco, G., Benton, E., Bindi, V., Blakely, E. A., Blattnig, S. R., Boothman, D. A., Borak, T. B., Britten, R. A., Curtis, S., Dingfelder, M., Durante, M., Dynan, W. S., Eisch, A. J., Robin Elgart, S., … Zeitlin, C. J. (2016). Galactic cosmic ray simulation at the NASA Space Radiation Laboratory. Life Sciences in Space Research, 8, 38–51. https://doi.org/10.1016/j.lssr.2016.02.001
North, B. J., & Sinclair, D. A. (2012). The intersection between aging and cardiovascular disease. Circulation Research, 110(8), 1097–1108. https://doi.org/10.1161/CIRCRESAHA.111.246876
Ozasa, K., Shimizu, Y., Suyama, A., Kasagi, F., Soda, M., Grant, E. J., Sakata, R., Sugiyama, H., & Kodama, K. (2012). Studies of the mortality of atomic bomb survivors, report 14, 1950-2003: An overview of cancer and noncancer diseases. In Radiation Research (Vol. 177, Issue 3). https://doi.org/10.1667/RR2629.1
Padgaonkar, V. A., Leverenz, V. R., Bhat, A. V., Pelliccia, S. E., & Giblin, F. J. (2015). Thioredoxin reductase activity may be more important than GSH level in protecting human lens epithelial cells against UVA light. Photochemistry and Photobiology, 91(2), 387– 396. https://doi.org/10.1111/php.12404
Patel, Z. S., Brunstetter, T. J., Tarver, W. J., Whitmire, A. M., Zwart, S. R., Smith, S. M., & Huff, J. L. (2020). Red risks for a journey to the red planet: The highest priority human health risks for a mission to Mars. Npj Microgravity, 6(1), 1–13. https://doi.org/10.1038/s41526-020-00124-6
Ping, Z., Peng, Y., Lang, H., Xinyong, C., Zhiyi, Z., Xiaocheng, W., Hong, Z., & Liang, S. (2020). Oxidative Stress in Radiation- Induced Cardiotoxicity. Oxidative Medicine and Cellular Longevity, 2020. https://doi.org/10.1155/2020/3579143
Polak, J. F., Pencina, M. J., Pencina, K. M., O’Donnell, C. J., Wolf, P. A., & Ralph B. D’Agostino, S. (2011). Carotid-Wall Intima– Media Thickness and Cardiovascular Events. The New England Journal of Medicine, 365(3), 213. https://doi.org/10.1056/NEJMOA1012592
Preston, D. L., Shimizu, Y., Pierce, D. A., Suyama, A., & Mabuchi, K. (2003). Studies of Mortality of Atomic Bomb Survivors. Report 13: Solid Cancer and Noncancer Disease Mortality: 1950–1997. Https://Doi.Org/10.1667/RR3049, 160(4), 381–407. https://doi.org/10.1667/RR3049
Pries, A. R., Reglin, B., & Secomb, T. W. (2001). Structural adaptation of microvascular networks: Functional roles of adaptive responses. American Journal of Physiology - Heart and Circulatory Physiology, 281(3). https://doi.org/10.1152/ajpheart.2001.281.3.h1015
Ramadan, R., Baatout, S., Aerts, A., & Leybaert, L. (2021). The role of connexin proteins and their channels in radiation-induced atherosclerosis. Cellular and Molecular Life Sciences, 78(7), 3087–3103. https://doi.org/10.1007/s00018-020-03716-3
Ramadan, R., Vromans, E., Anang, D. C., Goetschalckx, I., Hoorelbeke, D., Decrock, E., Baatout, S., Leybaert, L., & Aerts, A. (2020). Connexin43 Hemichannel Targeting With TAT-Gap19 Alleviates Radiation-Induced Endothelial Cell Damage. Frontiers in Pharmacology, 11. https://doi.org/10.3389/fphar.2020.00212
Rehman, M. U., Jawaid, P., Uchiyama, H., & Kondo, T. (2016). Comparison of free radicals formation induced by cold atmospheric plasma, ultrasound, and ionizing radiation. Archives of Biochemistry and Biophysics, 605, 19–25. https://doi.org/10.1016/j.abb.2016.04.005
Rios, A., Joshi, R., & Shin, H. (2020). Quantifying 60 Years of Gender Bias in Biomedical Research with Word Embeddings. 1–13. https://doi.org/10.18653/v1/2020.bionlp-1.1
Rodgers, J. L., Jones, J., Bolleddu, S. I., Vanthenapalli, S., Rodgers, L. E., Shah, K., Karia, K., & Panguluri, S. K. (2019). Cardiovascular risks associated with gender and aging. Journal of Cardiovascular Development and Disease, 6(2). https://doi.org/10.3390/jcdd6020019
Sadhukhan, R., Leung, J. W. C., Garg, S., Krager, K. J., Savenka, A. V., Basnakian, A. G., & Pathak, R. (2020). Fractionated radiation suppresses Kruppel-like factor 2 pathway to a greater extent than by single exposure to the same total dose. Scientific Reports, 10(1), 1–13. https://doi.org/10.1038/s41598-020-64672-3
Sakata, K., Kondo, T., Mizuno, N., Shoji, M., Yasui, H., Yamamori, T., Inanami, O., Yokoo, H., Yoshimura, N., & Hattori, Y. (2015). Roles of ROS and PKC-βII in ionizing radiation-induced eNOS activation in human vascular endothelial cells. Vascular Pharmacology, 70, 55–65. https://doi.org/10.1016/j.vph.2015.03.016
Santamaría, R., González-Álvarez, M., Delgado, R., Esteban, S., & Arroyo, A. G. (2020). Remodeling of the Microvasculature: May the Blood Flow Be With You. Frontiers in Physiology, 11, 1256. https://doi.org/10.3389/FPHYS.2020.586852/XML/NLM
Sárközy, M., Gáspár, R., Zvara, A., Kiscsatári, L., Varga, Z., Kővári, B., Kovács, M. G., Szűcs, G., Fabian, G., Diószegi, P., Cserni, G., Puskás, L. G., Thum, T., Kahán, Z., Csont, T., & Batkai, S. (2019). Selective heart irradiation induces cardiac overexpression of the pro-hypertrophic miR-212. Frontiers in Oncology, 9(JUN), 598. https://doi.org/10.3389/fonc.2019.00598
Schaue, D., Micewicz, E. D., Ratikan, J. A., Xie, M. W., Cheng, G., & McBride, W. H. (2015). Radiation and Inflammation. In Seminars in Radiation Oncology (Vol. 25, Issue 1, pp. 4–10). W.B. Saunders. https://doi.org/10.1016/j.semradonc.2014.07.007
Schiffrin, E. L. (2008). Oxidative stress, nitric oxide synthase, and superoxide dismutase: A matter of imbalance underlies endothelial dysfunction in the human coronary circulation. Hypertension, 51(1), 31–32. https://doi.org/10.1161/HYPERTENSIONAHA.107.103226
Schmidt-Ullrich, R. K., Dent, P., Grant, S., Mikkelsen, R. B., & Valerie, K. (2000). Signal transduction and cellular radiation responses. Radiation Research, 153(3), 245–257. https://doi.org/10.1667/0033-7587(2000)153[0245:STACRR]2.0.CO;2
Schultz, W. M., Kelli, H. M., Lisko, J. C., Varghese, T., Shen, J., Sandesara, P., Quyyumi, A. A., Taylor, H. A., Gulati, M., Harold, J. G., Mieres, J. H., Ferdinand, K. C., Mensah, G. A., & Sperling, L. S. (2018). Socioeconomic Status and Cardiovascular Outcomes: Challenges and Interventions. Circulation, 137(20). https://doi.org/10.1161/circulationaha.117.029652
Senoner, T., & Dichtl, W. (2019). Oxidative stress in cardiovascular diseases: Still a therapeutic target? Nutrients, 11(9). https://doi.org/10.3390/nu11092090
Shen, Y., Jiang, X., Meng, L., Xia, C., Zhang, L., & Xin, Y. (2018). Transplantation of bone marrow mesenchymal stem cells prevents radiation-induced artery injury by suppressing oxidative stress and inflammation. Oxidative Medicine and Cellular Longevity, 2018. https://doi.org/10.1155/2018/5942916
Shi, F., Wang, Y. C., Zhao, T. Z., Zhang, S., Du, T. Y., Yang, C. Bin, Li, Y. H., & Sun, X. Q. (2012). Effects of simulated microgravity on human umbilical vein endothelial cell angiogenesis and role of the PI3K-Akt-eNOS signal pathway. PLoS ONE, 7(7). https://doi.org/10.1371/journal.pone.0040365
Shimizu, Y., Kodama, K., Nishi, N., Kasagi, F., Suyama, A., Soda, M., Grant, E. J., Sugiyama, H., Sakata, R., Moriwaki, H., Hayashi, M., Konda, M., & Shore, R. E. (2010). Radiation exposure and circulatory disease risk: Hiroshima and Nagasaki atomic bomb survivor data, 1950-2003. The BMJ, 340(7739), 193. https://doi.org/10.1136/BMJ.B5349
Siamwala, J. H., Reddy, S. H., Majumder, S., Kolluru, G. K., Muley, A., Sinha, S., & Chatterjee, S. (2010). Simulated microgravity perturbs actin polymerization to promote nitric oxide-associated migration in human immortalized Eahy926 cells. Protoplasma, 242(1), 3–12. https://doi.org/10.1007/s00709-010-0114-z
Slezak, J., Kura, B., Babal, P., Barancik, M., Ferko, M., Frimmel, K., Kalocayova, B., Kukreja, R. C., Lazou, A., Mezesova, L., Okruhlicova, L., Ravingerova, T., Singal, P. K., Bacova, B. S., Viczenczova, C., Vrbjar, N., & Tribulova, N. (2017). Potential markers and metabolic processes involved in the mechanism of Radiation-Induced heart injury. Canadian Journal of Physiology and Pharmacology, 95(10), 1190–1203. https://doi.org/10.1139/cjpp-2017-0121
Soloviev, A. I., & Kizub, I. V. (2019). Mechanisms of vascular dysfunction evoked by ionizing radiation and possible targets for its pharmacological correction. Biochemical Pharmacology, 159, 121–139. https://doi.org/10.1016/j.bcp.2018.11.019
Sonveaux, P., Brouet, A., Havaux, X., Grégoire, V., Dessy, C., Balligand, J. L., & Feron, O. (2003). Irradiation-induced angiogenesis through the up-regulation of the nitric oxide pathway: Implications for tumor radiotherapy. Cancer Research, 63(5), 1012–1019. https://doi.org/10.1016/s0167-8140(03)80572-8
Soucy, K. G., Lim, H. K., Attarzadeh, D. O., Santhanam, L., Kim, J. H., Bhunia, A. K., Sevinc, B., Ryoo, S., Vazquez, M. E., Nyhan, D., Shoukas, A. A., & Berkowitz, D. E. (2010). Dietary inhibition of xanthine oxidase attenuates radiation-induced endothelial dysfunction in rat aorta. Journal of Applied Physiology, 108(5), 1250–1258. https://doi.org/10.1152/japplphysiol.00946.2009
Soucy, K. G., Lim, H. K., Benjo, A., Santhanam, L., Ryoo, S., Shoukas, A. A., Vazquez, M. E., & Berkowitz, D. E. (2007). Single exposure gamma-irradiation amplifies xanthine oxidase activity and induces endothelial dysfunction in rat aorta. Radiation and Environmental Biophysics, 46(2), 179–186. https://doi.org/10.1007/s00411-006-0090-z
Soucy, K. G., Lim, H. K., Kim, J. H., Oh, Y., Attarzadeh, D. O., Sevinc, B., Kuo, M. M., Shoukas, A. A., Vazquez, M. E., & Berkowitz, D. E. (2011). HZE 56Fe-ion irradiation induces endothelial dysfunction in rat aorta: Role of xanthine oxidase. Radiation Research, 176(4), 474–485. https://doi.org/10.1667/RR2598.1
Sridharan, V., Seawright, J. W., Landes, R. D., Cao, M., Singh, P., Davis, C. M., Mao, X. W., Singh, S. P., Zhang, X., Nelson, G. A., & Boerma, M. (2020). Effects of single-dose protons or oxygen ions on function and structure of the cardiovascular system in male Long Evans rats. Life Sciences in Space Research, 26, 62–68. https://doi.org/10.1016/j.lssr.2020.04.002
Srinivasan, L., Harris, M. C., & Kilpatrick, L. E. (2017). Cytokines and Inflammatory Response in the Fetus and Neonate. In Fetal and Neonatal Physiology, 2-Volume Set (pp. 1241–1254). https://doi.org/10.1016/B978-0-323-35214-7.00128-1
Stanojković, T. P., Matić, I. Z., Petrović, N., Stanković, V., Kopčalić, K., Besu, I., Đorđić Crnogorac, M., Mališić, E., Mirjačić- Martinović, K., Vuletić, A., Bukumirić, Z., Žižak, Ž., Veldwijk, M., Herskind, C., & Nikitović, M. (2020). Evaluation of cytokine expression and circulating immune cell subsets as potential parameters of acute radiation toxicity in prostate cancer patients. Scientific Reports, 10(1). https://doi.org/10.1038/s41598-020-75812-0
Su, Y. T., Cheng, Y. P., Zhang, X., Xie, X. P., Chang, Y. M., & Bao, J. X. (2020). Acid sphingomyelinase/ceramide mediates structural remodeling of cerebral artery and small mesenteric artery in simulated weightless rats. Life Sciences, 243. https://doi.org/10.1016/j.lfs.2019.117253
Summers, S. M., Nguyen, S. V., & Purdy, R. E. (2008). Hindlimb unweighting induces changes in the RhoA-Rho-kinase pathway of the rat abdominal aorta. Vascular Pharmacology, 48(4–6), 208–214. https://doi.org/10.1016/j.vph.2008.03.006
Sylvester, C. B., Abe, J. I., Patel, Z. S., & Grande-Allen, K. J. (2018). Radiation-Induced Cardiovascular Disease: Mechanisms and Importance of Linear Energy Transfer. Frontiers in Cardiovascular Medicine, 5, 1. https://doi.org/10.3389/FCVM.2018.00005
Tahimic, C. G. T., & Globus, R. K. (2017). Redox signaling and its impact on skeletal and vascular responses to spaceflight. International Journal of Molecular Sciences, 18(10). https://doi.org/10.3390/ijms18102153
Takahashi, I., Shimizu, Y., Grant, E. J., Cologne, J., Ozasa, K., & Kodama, K. (2017). Heart disease mortality in the life span study, 1950-2008. In Radiation Research (Vol. 187, Issue 3). https://doi.org/10.1667/RR14347.1
Tapio, S. (2016). Pathology and biology of radiation-induced cardiac disease. Journal of Radiation Research, 57(5), 439–448. https://doi.org/10.1093/jrr/rrw064
Tsao, C. W., Aday, A. W., Almarzooq, Z. I., Alonso, A., Beaton, A. Z., Bittencourt, M. S., Boehme, A. K., Buxton, A. E., Carson, A. P., Commodore-Mensah, Y., Elkind, M. S. V., Evenson, K. R., Eze-Nliam, C., Ferguson, J. F., Generoso, G., Ho, J. E., Kalani, R., Khan, S. S., Kissela, B. M., … Martin, S. S. (2022). Heart Disease and Stroke Statistics-2022 Update: A Report From the American Heart Association. Circulation, 145(8), e153–e639. https://doi.org/10.1161/CIR.0000000000001052/FORMAT/EPUB
Ungvari, Z., Podlutsky, A., Sosnowska, D., Tucsek, Z., Toth, P., Deak, F., Gautam, T., Csiszar, A., & Sonntag, W. E. (2013). Ionizing radiation promotes the acquisition of a senescence-associated secretory phenotype and impairs angiogenic capacity in cerebromicrovascular endothelial cells: Role of increased dna damage and decreased dna repair capacity in microvascular radiosens. Journals of Gerontology - Series A Biological Sciences and Medical Sciences, 68(12 A), 1443–1457. https://doi.org/10.1093/gerona/glt057
UNSCEAR. (2008). UNSCEAR 2006 report. Annex B. Epidemiological evaluation of cardiovascular disease and other non_cancer diseases following radiation exposure.
Valerie, K., Yacoub, A., Hagan, M. P., Curiel, D. T., Fisher, P. B., Grant, S., & Dent, P. (2007). Radiation-induced cell signaling: Inside-out and outside-in. Molecular Cancer Therapeutics, 6(3), 789–801. https://doi.org/10.1158/1535-7163.MCT-06-0596
Van Varik, B. J., Rennenberg, R. J. M. W., Reutelingsperger, C. P., Kroon, A. A., De Leeuw, P. W., & Schurgers, L. J. (2012). Mechanisms of arterial remodeling: Lessons from genetic diseases. Frontiers in Genetics, 3(DEC), 290. https://doi.org/10.3389/FGENE.2012.00290/BIBTEX
Varma, S. D., Kovtun, S., & Hegde, K. R. (2011). Role of ultraviolet irradiation and oxidative stress in cataract formation-medical prevention by nutritional antioxidants and metabolic agonists. Eye and Contact Lens, 37(4), 233–245. https://doi.org/10.1097/ICL.0b013e31821ec4f2
Venkatesulu, B. P., Mahadevan, L. S., Aliru, M. L., Yang, X., Bodd, M. H., Singh, P. K., Yusuf, S. W., Abe, J. ichi, & Krishnan, S. (2018). Radiation-Induced Endothelial Vascular Injury: A Review of Possible Mechanisms. JACC: Basic to Translational Science, 3(4), 563–572. https://doi.org/10.1016/j.jacbts.2018.01.014
Verma, S., Buchanan, M. R., & Anderson, T. J. (2003). Endothelial Function Testing as a Biomarker of Vascular Disease. Circulation, 108(17), 2054–2059. https://doi.org/10.1161/01.CIR.0000089191.72957.ED
Vernice, N. A., Meydan, C., Afshinnekoo, E., & Mason, C. E. (2020). Long-term spaceflight and the cardiovascular system. Precision Clinical Medicine, 3(4), 284–291. https://doi.org/10.1093/PCMEDI/PBAA022
Versari, S., Longinotti, G., Barenghi, L., Maier, J. A. M., & Bradamante, S. (2013). The challenging environment on board the International Space Station affects endothelial cell function by triggering oxidative stress through thioredoxin interacting protein overexpression: the ESA-SPHINX experiment. FASEB Journal, 27(11), 4466–4475. https://doi.org/10.1096/fj.13-229195
Wang, H., Wei, J., Zheng, Q., Meng, L., Xin, Y., Yin, X., & Jiang, X. (2019). Radiation-induced heart disease: a review of classification, mechanism and prevention. International Journal of Biological Sciences, 15(10), 2128. https://doi.org/10.7150/IJBS.35460
Wang, Y., Boerma, M., & Zhou, D. (2016). Ionizing Radiation-Induced Endothelial Cell Senescence and Cardiovascular Diseases. Radiation Research, 186(2), 153–161. https://doi.org/10.1667/RR14445.1
Winham, S. J., de Andrade, M., & Miller, V. M. (2014). Genetics of cardiovascular disease: Importance of sex and ethnicity. Atherosclerosis, 241(1), 219–228. https://doi.org/10.1016/j.atherosclerosis.2015.03.021
Yakerson, A. (2019). Women in clinical trials: A review of policy development and health equity in the Canadian context. International Journal for Equity in Health, 18(1), 56. https://doi.org/10.1186/s12939-019-0954-x
Yan, T., Zhang, T., Mu, W., Qi, Y., Guo, S., Hu, N., Zhao, W., Zhang, S., Wang, Q., Shi, L., & Liu, L. (2020). Ionizing radiation induces BH4 deficiency by downregulating GTP-cyclohydrolase 1, a novel target for preventing and treating radiation enteritis. Biochemical Pharmacology, 180, 114102. https://doi.org/10.1016/j.bcp.2020.114102
Yang, Y. et al. (1998), “The Effect of Catalase Amplification on Immortal Lens Epithelial Cell Lines”, Experimental Eye Research, Vol. 67/6, Elsevier, Amsterdam https://doi.org/10.1006/exer.1998.0560
Yang, E. H., Marmagkiolis, K., Balanescu, D. V., Hakeem, A., Donisan, T., Finch, W., Virmani, R., Herrman, J., Cilingiroglu, M., Grines, C. L., Toutouzas, K., & Iliescu, C. (2021). Radiation-Induced Vascular Disease—A State-of-the-Art Review. Frontiers in Cardiovascular Medicine, 8, 223. https://doi.org/10.3389/FCVM.2021.652761/XML/NLM
Yao, L., Romero, M. J., Toque, H. A., Yang, G., Caldwell, R. B., & Caldwell, R. W. (2010). The role of RhoA/Rho kinase pathway in endothelial dysfunction. Journal of Cardiovascular Disease Research, 1(4), 165–170. https://doi.org/10.4103/0975-3583.74258
Yentrapalli, R., Azimzadeh, O., Barjaktarovic, Z., Sarioglu, H., Wojcik, A., Harms-Ringdahl, M., Atkinson, M. J., Haghdoost, S., & Tapio, S. (2013). Quantitative proteomic analysis reveals induction of premature senescence in human umbilical vein endothelial cells exposed to chronic low-dose rate gamma radiation. Proteomics, 13(7), 1096–1107. https://doi.org/10.1002/pmic.201200463
Yentrapalli, R., Azimzadeh, O., Sriharshan, A., Malinowsky, K., Merl, J., Wojcik, A., Harms-Ringdahl, M., Atkinson, M. J., Becker, K. F., Haghdoost, S., & Tapio, S. (2013). The PI3K/Akt/mTOR Pathway Is Implicated in the Premature Senescence of Primary Human Endothelial Cells Exposed to Chronic Radiation. PLoS ONE, 8(8). https://doi.org/10.1371/journal.pone.0070024
Yu, T., Parks, B. W., Yu, S., Srivastava, R., Gupta, K., Wu, X., Khaled, S., Chang, P. Y., Kabarowski, J. H., & Kucik, D. F. (2011). Iron-ion radiation accelerates atherosclerosis in apolipoprotein E-Deficient mice. Radiation Research, 175(6), 766–773. https://doi.org/10.1667/RR2482.1
Zakrzewicz, A., Secomb, T. W., & Pries, A. R. (2002). Angioadaptation: Keeping the vascular system in shape. News in Physiological Sciences, 17(5). https://doi.org/10.1152/nips.01395.2001
Zhang, L. F. (2013). Region-specific vascular remodeling and its prevention by artificial gravity in weightless environment. European Journal of Applied Physiology, 113(12), 2873–2895. https://doi.org/10.1007/S00421-013-2597-8
Zhang, R., Bai, Y. G., Lin, L. J., Bao, J. X., Zhang, Y. Y., Tang, H., Cheng, J. H., Jia, G. L., Ren, X. L., & Jin, M. (2009). Blockade of at 1 receptor partially restores vasoreactivity, NOS expression, and superoxide levels in cerebral and carotid arteries of hindlimb unweighting rats. Journal of Applied Physiology, 106(1), 251–258. https://doi.org/10.1152/japplphysiol.01278.2007
Zielinski, J. M., Ashmore, P. J., Band, P. R., Jiang, H., Shilnikova, N. S., Tait, V. K., & Krewski, D. (2009). Low dose ionizing radiation exposure and cardiovascular disease mortality: Cohort study based on Canadian national dose registry of radiation workers. International Journal of Occupational Medicine and Environmental Health, 22(1), 27–33. https://doi.org/10.2478/v10001- 009-0001-z
Zieman, S. J., Melenovsky, V., & Kass, D. A. (2005). Mechanisms, Pathophysiology, and Therapy of Arterial Stiffness. Arteriosclerosis, Thrombosis, and Vascular Biology, 25(5), 932–943. https://doi.org/10.1161/01.ATV.0000160548.78317.29
Zigman, S., McDaniel, T., Schultz, J., & Reddan, J. (2000). Effects of intermittent UVA exposure on cultured lens epithelial cells. Current Eye Research, 20(2), 95–100. https://doi.org/10.1076/0271-3683(200002)2021-DFT095
Zou, B., Schuster, J. P., Niu, K., Huang, Q., Rühle, A., & Huber, P. E. (2019). Radiotherapy-induced heart disease: a review of the literature. Precision Clinical Medicine, 2(4), 270–282. https://doi.org/10.1093/pcmedi/pbz025